SynGO synapse annotation of Lhfpl4
GO-CAM causal activity model. Organism: Mus musculus.
Rationale: Fig.1: "Native GABAAR complexes contain Lhfpl4 and neuroligin-2" Fig.3: "The GABAAR γ2 subunit modulates expression of Lhfpl4 and neuroligin-2 in vivo" - "We found that LH4 and NL2 co-fractionated with γ2, α1 and β2/3 in glomeruli-enriched postsynaptic fractions in WT mice (Figure 3B). ". Experimental description: - " Wild-type (C57BL/6J, Stock# 000664), the Cre-dependent Cas9 knockin mice (Platt et al., 2014) ..." - "Primary cultured hippocampal neurons were prepared as described previously (Tomita et al., 2004). Specifically, P0 mice were anesthetized on ice and decapitated. ..."

Annotated activities:
1. activity of Lhfpl4 [cell fractionation, direct assay, immunodetection assay, qualitative western immunoblotting: PMID 28279354]
   occurs in: postsynaptic specialization (part of GABA-ergic synapse (part of hippocampal formation)) [PMID 28279354]

Gene products: Lhfpl4